Amino acid metabolism: Phenylalanine metabolism in an organism that the file does not name
Subsystem of OptFlux repository model iLB1027, a genome-scale metabolic model of an organism that the file does not name. It holds 1 reaction and 1 gene.
The model file names no subsystems; reactions are grouped by the subsystem or pathway that their identifiers have in BiGG, VMH, KEGG or MetaCyc, so a group may be only a fragment of its pathway.

1. 4a-hydroxytetrahydrobiopterin dehydratase
   4a-Hydroxytetrahydrobiopterin => Dihydrobiopterin + H2O  (mitochondrion)
   Genes: G_308599